Regulatory co-expression network analysis for flavonoid biosynthetic pathway
Identification of genetic factors influencing flavonoid biosynthesis through pooled transcriptome analysis in mungbean sprouts. Yeonghun Cho, et al. Front Plant Sci. 2025;16(NA). PMC11936997, F6

Regulatory co-expression network analysis for flavonoid biosynthetic pathway. Transcription factors affecting key enzymes in the flavonoid biosynthetic pathway were predicted using iRegNet. Arrows represent positive correlations, while T-shaped ends indicate negative correlations. Node colors reflect direction of regulation; Red for up-regulation and blue for down-regulation. Dotted lines suggest the association between the key enzymes and their corresponding secondary metabolites
